1-Alkenyl-2-acylglycerol (cpd12322) in ModelSEED biochemistry

formula C6H8O4R2, charge 0, mass 146.0; SMILES */C=C\OCC(CO)OC(*)=O

KEGG C03454

Formed in:
- H2O + Plasmenylethanolamine <=> H+ + Phosphoethanolamine + 1-Alkenyl-2-acylglycerol (rxn07258, EC 3.1.4.3)
- H2O + 2-Acyl-1-(1-alkenyl)-sn-glycero-3-phosphate <=> Phosphate + 1-Alkenyl-2-acylglycerol (rxn07260, EC 3.1.3.-)
- CMP + H+ + Plasmenylethanolamine <=> CDPethanolamine + 1-Alkenyl-2-acylglycerol (rxn07261, EC 2.7.8.1)
- 1-Alkenyl-2-acylglycerol [inside] <=> 1-Alkenyl-2-acylglycerol [outside] (rxn32172)
Consumed in:
- CDPcholine + 1-Alkenyl-2-acylglycerol <=> CMP + H+ + Plasmenylcholine (rxn06314, EC 2.7.8.22)